# Transferred to 1.6.5.2
EC 1.6.99.2
Class: Oxidoreductases > Acting on NADH or NADPH > With unknown physiological acceptors

## Comment
- Transferred entry: NAD(P)H dehydrogenase (quinone). Now EC 1.6.5.2, NAD(P)H dehydrogenase (quinone). The enzyme was erroneously transferred from this sub-subclass in 1965

## History
- EC 1.6.99.2 created 1961 as EC 1.6.5.2, transferred 1965 to EC 1.6.99.2, deleted 2005
